Data on one enzyme class from the literature (BRENDA)

Ghosh, R.; Roth, E.; Abou-Aisha, K.; Saegesser, R.; Autenrieth, C. The monofunctional cobalamin biosynthesis enzyme precorrin-3B synthase (CobZRR) is essential for anaerobic photosynthesis in Rhodospirillum rubrum but not for aerobic dark metabolism (2018), Microbiology, 164, 1416-1431 .
Organisms: Rhodospirillum rubrum
Natural substrates and products: the anaerobic in vivo activity of CobZ indicates that it does not require oxygen as a substrate; precorrin-3A + reduced acceptor -> precorrin-3B + acceptor
Cofactors: flavin (probably); heme (probably)
Function: malfunction (genotypic and phenotypic characterization of the cobZRR deletion mutant SERGK25, overview. mutant SERGK25 containing a terminatorless kanamycin interposon inserted into cobZRR, cannot grow by anaerobic photosynthesis, but grows normally under dark, aerobic and microaerophilic conditions with succinate and fructose as carbon sources. The anaerobic in vivo activity of CobZ mutant indicates that it does not require oxygen as a substrate. The mutant excretes large amounts of protoporphyrin IX-monomethylester, a brown precursor of bacteriochlorophyll biosynthesis. The mutant is complemented either by the cobZRR gene in trans, or when exogenous cobalamin is added to the medium. A deletion mutant of tcuB/citB does not exhibit the cob phenotype. Deletion of cobZ in the synthetic operon abolishes HBA synthesis, which is reversed by introducing the gene cobG, which encodes the precorrin-3B synthase (monooxygenase, EC 1.14.13.83) from Paracoccus denitrificans); metabolism (the monofunctional cobalamin biosynthesis enzyme precorrin-3B synthase (CobZRR) is essential for anaerobic photosynthesis in Rhodospirillum rubrum but not for aerobic dark metabolism. Essential role of the cob genes for cobalamin biosynthesis in anaerobic photoheterotrophic metabolism in a purple bacterium); the CobZRR domain corresponds to the true functional CobZ activity; physiological function (in the usual aerobic pathway, the ring contraction step [precorrin-3A to precorrin-3B] is catalyzed by cobG, which is not present in this organism. A flavoprotein encoded by the gene cobZ, when co-expressed in Escherichia coli with nine other cob genes (cobAEFHIKJLM) present on a synthetic operon, is able to perform the biosynthesis of hydrogenobyrinic acid (HBA) from endogenous uroporphyrinogen III. CobZRR encodes a fully functional CobZ homologue, while the citB/tcuB gene plays no role in cobalamin biosynthesis in Rhodospirillum rubrum. Gene cobZRR only is required for anaerobic photoheterotrophic growth of Rhodospirillum rubrum, and is essential for the biosynthesis of bacteriochlorophyll a (BChla). In contrast, cobZRR is not required for dark aerobic growth. Essential role of the cob genes for cobalamin biosynthesis in anaerobic photoheterotrophic metabolism in a purple bacterium)
Variants: mutant SERGK25 containing a terminatorless kanamycin interposon inserted into cobZRR, cannot grow by anaerobic photosynthesis, but grows normally under dark, aerobic and microaerophilic conditions with succinate and fructose as carbon sources. The anaerobic in vivo activity of CobZ mutant indicates that it does not require oxygen as a substrate. The mutant excretes large amounts of protoporphyrin IX-monomethylester, a brown precursor of bacteriochlorophyll biosynthesis. The mutant is complemented either by the cobZRR gene in trans, or when exogenous cobalamin is added to the medium. A deletion mutant of tcuB/citB does not exhibit the cob phenotype. The chromosomal cobZRR gene is interrupted by site-directed interposon mutagenesis using a transcription terminatorless npt gene. A deletion mutant of the cob gene, cobZRR, is obtained by deleting a 0.3 kb SalI fragment in plasmid pBsSGE3, obtained after subcloning of the 2.7 kb insert from pBsSGE3 into pBsAG1
Subunits: the CobZRR domain corresponds to the true functional CobZ activity
Cloning: gene cobZ, orf663, genetic organization, DNA and amino acid sequence determination and analysis, gene cobZ localizes to a 23.5 kb insert of chromosomal DNA contained on the cosmid pSC4, genetic mapping. pSC4 complements several mutants of bacteriochlorophyll and carotenoid biosynthesis, due to the presence of the bchCX and crtCDEF genes at one end of the cosmid insert, flanking cobZRR. In Rhodospirillum rubrum, the cobZ homologue is split into two separate but adjacent genes, cobZRR and citB/tcuB, and their products (CobZRR and CitB/TcuB) correspond to the N- and C-terminal regions of the enzyme protein. CobZRR encodes a fully functional CobZ homologue and the citB/tcuB gene plays no role in cobalamin biosynthesis in Rhodospirillum rubrum

Enzyme: EC 1.14.99.B11: precorrin-3B synthase (anaerobic).
Synonyms: CdpA, CobZ, CobZRR
Ghosh 2018, Names used: CdpA; CobZ; CobZRR